RHEA:63624: hexadecanoyl-AMP + holo-[ACP] = hexadecanoyl-[ACP] + AMP + H(+)

Left side:
- hexadecanoyl-AMP [hexadecanoyl-AMP(1−)]: CHEBI:83627; formula C26H43N5O8P, charge -1; SMILES CCCCCCCCCCCCCCCC(=O)OP(=O)([O-])OC[C@H]1O[C@@H](n2cnc3c(N)ncnc32)[C@H](O)[C@@H]1O
- holo-[ACP]: GENERIC:9685; reactive part O-(pantetheine-4'-phosphoryl)-L-serine residue (CHEBI:64479)
Right side:
- hexadecanoyl-[ACP]: GENERIC:9652; reactive part O-(S-hexadecanoylpantetheine-4'-phosphoryl)-L-serine residue (CHEBI:78483)
- AMP [adenosine 5'-monophosphate(2−)]: CHEBI:456215; formula C10H12N5O7P, charge -2; SMILES Nc1ncnc2c1ncn2[C@@H]1O[C@H](COP(=O)([O-])[O-])[C@@H](O)[C@H]1O
- H(+) [hydron]: CHEBI:15378; formula H, charge 1; SMILES [H+]
Reaction SMILES (left to right): CCCCCCCCCCCCCCCC(=O)OP(=O)([O-])OC[C@H]1O[C@@H](N2C=NC3=C2N=CN=C3N)[C@H](O)[C@@H]1O.*N[C@@H](COP(=O)([O-])OCC(C)(C)[C@@H](O)C(=O)NCCC(=O)NCCS)C(*)=O>>*N[C@@H](COP(=O)([O-])OCC(C)(C)[C@@H](O)C(=O)NCCC(=O)NCCSC(=O)CCCCCCCCCCCCCCC)C(*)=O.NC1=NC=NC2=C1N=CN2[C@@H]1O[C@H](COP(=O)([O-])[O-])[C@@H](O)[C@H]1O.[H+]
Status: approved, chemically balanced.
Specific form of: a long-chain fatty acyl-AMP + holo-[ACP] = a long-chain fatty acyl-[ACP] + AMP + H(+) (RHEA:63632)
General form of 1 reaction(s):
- hexadecanoyl-AMP + holo-[(hydroxy)phthioceranic acid synthase] = hexadecanoyl-[(hydroxy)phthioceranic acid synthase] + AMP + H(+) (RHEA:59172)

Enzymes curated in Swiss-Prot (2 proteins, 2 organisms):
- Mycolicibacterium smegmatis (strain ATCC 700084 / mc(2)155) (Mycobacterium smegmatis): mbtM, Medium/long-chain-fatty-acid--[acyl-carrier-protein] ligase MbtM (A0QUA1; physiological direction left-to-right; experimental; PMID:23935107)
- Mycobacterium tuberculosis (strain ATCC 25618 / H37Rv): fadD10, Medium/long-chain-fatty-acid--[acyl-carrier-protein] ligase FadD10 (P9WQ55; physiological direction left-to-right; curator inference; PMID:22451903, PMID:23625916)

Literature: PMID:23625916, PMID:23935107, PMID:22451903
